Organism: Legionella pneumophila subsp. pneumophila (strain Philadelphia 1 / ATCC 33152 / DSM 7513)

Sub-pathway: 5-amino-1-(5-phospho-D-ribosyl)imidazole-4-carboxamide from 5-amino-1-(5-phospho-D-ribosyl)imidazole-4-carboxylate
Step 2 of 2: Adenylosuccinate lyase, gene purB (lpg0801), UniProt Q5ZXD1, EC 4.3.2.2
  N(6)-(1,2-dicarboxyethyl)-AMP => fumarate + AMP [RHEA:16853]
  (2S)-2-[5-amino-1-(5-phospho-beta-D-ribosyl)imidazole-4-carboxamido]succinate => 5-amino-1-(5-phospho-beta-D-ribosyl)imidazole-4-carboxamide + fumarate [RHEA:23920]
  Function: Catalyzes two reactions in de novo purine nucleotide biosynthesis. Catalyzes the breakdown of 5-aminoimidazole- (N-succinylocarboxamide) ribotide (SAICAR or 2-[5-amino-1-(5-phospho-beta-D-ribosyl)imidazole-4-carboxamido]succinate) to 5-aminoimidazole-4-carboxamide ribotide (AICAR or 5-amino-1-(5-phospho-beta-D-ribosyl)imidazole-4-carboxamide) and fumarate, and of adenylosuccinate (ADS or N(6)-(1,2-dicarboxyethyl)-AMP) to adenosine monophosphate (AMP) and fumarate.

Pathway: IMP biosynthesis via de novo pathway (purine metabolism) in Legionella pneumophila subsp. pneumophila (strain Philadelphia 1 / ATCC 33152 / DSM 7513).
